Reaction: H2O + D-Glutamine <-> NH3 + D-Glutamate (SABIO-RK)
Pathways: D-Amino acid metabolism; D-Glutamine and D-Glutamate metabolism; Metabolic pathways; Nitrogen metabolism
KEGG Reaction: R01579